Relations of Homo sapiens RPL39P40 in Comparative Toxicogenomics Database, through Pathway Commons

RPL39P40 is affected by benzo[a]pyrene [PMID 32234424].